ICI 118551
Mustela, Comparative Toxicogenomics Database, MeSH C026777

Interactions in context:
- ICI 118551 inhibits the reaction [cyanopindolol binds to ADRB2 protein] (PMID 11815381)
